Ortholog: glandicoline B O-methyltransferase
KEGG ortholog K23891
Symbol: ROQN
EC: 2.1.1.-

Reactions catalysed:
- Glandicoline B + S-Adenosyl-L-methionine <=> Meleagrin + S-Adenosyl-L-homocysteine (R12443)
- N1-Hydroxy-roquefortine C + S-Adenosyl-L-methionine <=> Roquefortine F + S-Adenosyl-L-homocysteine (R12447)

Pathways:
- Staurosporine biosynthesis (map00404)
- Biosynthesis of secondary metabolites (map01110)

References:
- Ali H et al. A branched biosynthetic pathway is involved in production of roquefortine and related compounds in Penicillium chrysogenum. PLoS One 8:e65328 (2013) doi:10.1371/journal.pone.0065328
- Ries MI et al. Novel key metabolites reveal further branching of the roquefortine/meleagrin biosynthetic pathway. J Biol Chem 288:37289-95 (2013) doi:10.1074/jbc.M113.512665
